MNXR191909: reaction in the MetaNetX namespace

Reaction: NADH + 2 N(omega)-hydroxy-L-arginine + 2 O2 = 2 nitric oxide + H(+) + 2 L-citrulline + NAD(+) + 2 H2O
Mass and charge balanced.
Compounds:
- NADH (MNXM10; chebi:57945), C21H27N7O14P2, charge -2, SMILES NC(=O)C1=CN([C@@H]2O[C@H](COP(=O)([O-])OP(=O)([O-])OC[C@H]3O[C@@H](N4C=NC5=C4N=CN=C5N)[C@H](O)[C@@H]3O)[C@@H](O)[C@H]2O)C=CC1
- N(omega)-hydroxy-L-arginine (MNXM1371096; chebi:60107), C6H15N4O3, charge 1, SMILES [NH2+]=C(NO)NCCC[C@H]([NH3+])C(=O)[O-]
- O2 (MNXM735438; chebi:15379), O2, charge 0, SMILES O=O
- nitric oxide (MNXM1107902; chebi:16480), NO, charge 0, SMILES [N]=O
- H(+) (MNXM1; mnx:PROTON), H, charge 1, SMILES [H+]
- L-citrulline (MNXM732471; chebi:57743), C6H13N3O3, charge 0, SMILES NC(=O)NCCC[C@H]([NH3+])C(=O)[O-]
- NAD(+) (MNXM8; chebi:57540), C21H26N7O14P2, charge -1, SMILES NC(=O)C1=CC=C[N+]([C@@H]2O[C@H](COP(=O)([O-])OP(=O)([O-])OC[C@H]3O[C@@H](N4C=NC5=C4N=CN=C5N)[C@H](O)[C@@H]3O)[C@@H](O)[C@H]2O)=C1
- H2O (WATER; mnx:WATER), H2O, charge 0, SMILES [H]O[H]

The same reaction in each source database:
- KEGG R10108: 2 N(omega)-Hydroxyarginine + NADH + H+ + 2 Oxygen <=> 2 L-Citrulline + 2 Nitric oxide + NAD+ + 2 H2O
- Rhea 33935: 2 N(omega)-hydroxy-L-arginine + NADH + 2 O2 = 2 L-citrulline + 2 nitric oxide + NAD(+) + 2 H2O + H(+)
- ModelSEED rxn40009: NADH + 2 O2 + 2 N-(omega)-Hydroxyarginine = 2 H2O + NAD + H+ + 2 Citrulline + 2 NO
